A KEGG ortholog group

[Pathways]
Two-component system (map02020)

[Functional classification]
KEGG Orthology (KO) > Brite Hierarchies > Protein families: metabolism > Protein kinases
KEGG Orthology (KO) > Brite Hierarchies > Protein families: signaling and cellular processes > Two-component system
Enzymes > 2. Transferases > 2.7  Transferring phosphorus-containing groups > 2.7.13  Protein-histidine kinases > 2.7.13.3  histidine kinase
Protein kinases > Histidine kinases > OmpR family
Two-component system > OmpR family > MtrB-MtrA (osmotic stress response)

The ortholog described above: two-component system, OmpR family, sensor histidine kinase MtrB
KEGG ortholog K07654
Symbol: mtrB
EC: 2.7.13.3

[Genes in model organisms]
Mycobacterium tuberculosis H37Rv: mtrB

[Cross-references]
COG: COG0642
GO: 0000155

[References]
Nguyen HT et al. A lipoprotein modulates activity of the MtrAB two-component system to provide intrinsic multidrug resistance, cytokinetic control and cell wall homeostasis in Mycobacterium. Mol Microbiol 76:348-64 (2010) doi:10.1111/j.1365-2958.2010.07110.x
Hutchings MI. Unusual two-component signal transduction pathways in the actinobacteria. Adv Appl Microbiol 61:1-26 (2007) doi:10.1016/S0065-2164(06)61001-0
Kramer R. Osmosensing and osmosignaling in Corynebacterium glutamicum. Amino Acids 37:487-97 (2009) doi:10.1007/s00726-009-0271-6
